Organism: Streptococcus pyogenes serotype M28 (strain MGAS6180)

Sub-pathway: D-glyceraldehyde 3-phosphate and glycerone phosphate from D-tagatose 6-phosphate
Step 1 of 2: Tagatose-6-phosphate kinase, gene lacC (M28_Spy1626), UniProt Q48RC4, EC 2.7.1.144
  D-tagatofuranose 6-phosphate + ATP = D-tagatofuranose 1,6-bisphosphate + ADP + H(+) [RHEA:12420]
  Evidence for the pathway: by sequence model

Pathway: D-tagatose 6-phosphate degradation (carbohydrate metabolism) in Streptococcus pyogenes serotype M28 (strain MGAS6180).
